MNXR139241: benzene-1,2,4-triol:oxygen 1,2-oxidoreductase (decyclizing)

Reaction: 3-hydroxy-cis,cis-muconate + 2 H(+) = benzene-1,2,4-triol + O2
Mass and charge balanced.
Compounds:
- 3-hydroxy-cis,cis-muconate (MNXM114170; chebi:58139), C6H4O5, charge -2, SMILES O=C([O-])/C=C\C(O)=C/C(=O)[O-]
- H(+) (MNXM1; mnx:PROTON), H, charge 1, SMILES [H+]
- benzene-1,2,4-triol (MNXM722; chebi:16971), C6H6O3, charge 0, SMILES OC1=CC=C(O)C(O)=C1
- O2 (MNXM735438; chebi:15379), O2, charge 0, SMILES O=O
EC numbers: 1.13.11.37 (hydroxyquinol 1,2-dioxygenase)

The same reaction in each source database:
- KEGG R04061 (benzene-1,2,4-triol:oxygen 1,2-oxidoreductase (decyclizing)): Benzene-1,2,4-triol + Oxygen <=> 3-Hydroxy-cis,cis-muconate
- MetaCyc RXN-17556: hydroxyquinol + dioxygen => 3-hydroxy-cis,cis-muconate + 2 H+
- Rhea 19441: benzene-1,2,4-triol + O2 = 3-hydroxy-cis,cis-muconate + 2 H(+)
- ModelSEED rxn02852 (Benzene-1,2,4-triol:oxygen 1,2-oxidoreductase (decyclizing); R04061; benzene-1,2,4-triol:oxygen 1,2-oxidoreductase (decyclizing); hydroxyquinol 1,2-dioxygenase; hydroxyquinol dioxygenase): O2 + Hydroxyquinol = 2 H+ + 3-Hydroxy-cis,cis-muconate
